MNXR186488: reaction in the MetaNetX namespace

Reaction: hexadecanoyl-CoA (MNXM1106160) + 2 FERROCYTOCHROME-B5 (MNXM726613) + O2 (MNXM735438) = (14E)-hexadecenoyl-CoA (MNXM146459) + 2 FERRICYTOCHROME-B5 (MNXM726595) + 2 H2O (WATER)
Not balanced or not checked.
Compounds:
- hexadecanoyl-CoA (MNXM1106160; chebi:57379), C37H62N7O17P3S, charge -4, SMILES CCCCCCCCCCCCCCCC(=O)SCCNC(=O)CCNC(=O)[C@H](O)C(C)(C)COP(=O)([O-])OP(=O)([O-])OC[C@H]1O[C@@H](N2C=NC3=C2N=CN=C3N)[C@H](O)[C@@H]1OP(=O)([O-])[O-]
- FERROCYTOCHROME-B5 (MNXM726613; seedM:cpd27031), C34H30FeN4O4*, charge -2, SMILES [*][Fe-2]123N4C5=CC6=C(C=C)C(C)=C(C=C7C(C)=C(CCC(=O)[O-])C(=[N+]71)[CH+]C1=C(CCC(=O)[O-])C(C)=C(C=C4C(C=C)=C5C)N12)N63
- O2 (MNXM735438; chebi:15379), O2, charge 0, SMILES O=O
- (14E)-hexadecenoyl-CoA (MNXM146459; chebi:85927), C37H60N7O17P3S, charge -4, SMILES C/C=C/CCCCCCCCCCCCC(=O)SCCNC(=O)CCNC(=O)[C@H](O)C(C)(C)COP(=O)([O-])OP(=O)([O-])OC[C@H]1O[C@@H](N2C=NC3=C2N=CN=C3N)[C@H](O)[C@@H]1OP(=O)([O-])[O-]
- FERRICYTOCHROME-B5 (MNXM726595; seedM:cpd27029), C34H30FeN4O4*, charge -1, SMILES [*][Fe-]123N4C5=CC6=C(C=C)C(C)=C(C=C7C(C)=C(CCC(=O)[O-])C(=[N+]71)[CH+]C1=C(CCC(=O)[O-])C(C)=C(C=C4C(C=C)=C5C)N12)N63
- H2O (WATER; mnx:WATER), H2O, charge 0, SMILES [H]O[H]

The same reaction in each source database:
- ModelSEED rxn45759: O2 + 2 H+ + Palmitoyl-CoA + 2 FERROCYTOCHROME-B5 = 2 H2O + 2 FERRICYTOCHROME-B5 + (14E)-hexadec-14-enoyl-CoA
